Reaction: 2-hydroxyglutarate (MNXM1101251) + acetyl-CoA (MNXM1104266) = acetate (MNXM26) + (R)-2-hydroxyglutaryl-CoA (MNXM3159)
Mass and charge balanced.

The same reaction in each source database:
- KEGG: Acetyl-CoA + 2-Hydroxyglutarate <=> Acetate + 2-Hydroxyglutaryl-CoA
- Rhea: 2-hydroxyglutarate + acetyl-CoA = 2-hydroxyglutaryl-CoA + acetate
- ModelSEED: Acetyl-CoA + 2-Hydroxyglutarate = Acetate + 2-Hydroxyglutaryl-CoA
- VMH: h + 2-hydroxyglutarate + Acetyl-CoA => Acetate + 2-hydroxyglutaryl-CoA

Names: (E)-glutaconate CoA-transferase; (E)-Glutaconate CoA-transferase; R04000; glutaconate CoA-transferase
EC numbers: 2.8.3.12 (glutaconate CoA-transferase)
Source identifiers: KEGG R04000, Rhea 42076, ModelSEED rxn02810, VMH 2HYDOGCOAT
MetaNetX MNXR108580
